Curated chemical-gene interactions, Comparative Toxicogenomics Database
Organism: Oncorhynchus mykiss

The compound results in increased expression of mRNA:
- HSP70 (PMID 27017883)

Compound: O,O-diethyl O-3,5,6-trichloro-2-pyridyl phosphate (MeSH C009618)
